SLC4A1AP (Homo sapiens): relations recorded in Comparative Toxicogenomics Database
Pathway Commons computed the links between genes from records about chemicals. Many just mean that two genes share a chemical or a treatment in the cited papers.

SLC4A1AP has its state changed by OGA.
SLC4A1AP is affected by FR900359 [PMID 37730182]; N(alpha)-methyl-L-tryptophan [PMID 31054353]; aristolochic acid A [PMID 33212167]; atrazine [PMID 22378314]; bis(2-chloroethyl) sulfide [PMID 19845377]; coumarin [PMID 35688186]; cyclosporin A [PMID 20106945, 25562108]; deoxynivalenol [PMID 31863870, 35307453]; enzyme inhibitor [PMID 23301498]; gallic acid [PMID 34408198]; hexadecanoic acid [PMID 28073184]; ivermectin [PMID 32959892]; lead(0) [PMID 19921347]; methyl methanesulfonate [PMID 23649840, 26011545]; paracetamol [PMID 21420995]; valproic acid [PMID 29154799].